Organism: Homo sapiens
Source: CollecTRI2
Regulator class: transcription cofactor
Content: signed links from curated resources and from text mining of abstracts (ExTRI2); counts in brackets are statements of an increase or a decrease

Activated targets (2):
- ELL2 (elongation factor for RNA polymerase II 2): ExTRI2; PMID 32479599
- TLR3 (toll like receptor 3): ExTRI2; PMID 28970238

Targets with no sign in the literature, given a positive sign by the database's default rules (1):
- MYC (MYC proto-oncogene, bHLH transcription factor): ExTRI2; PMID 2776356

Regulator: HCFC2 (host cell factor C2)
